A human signalling or metabolic network element (an asterisk marks a variant)

## Definition
NleH1 -| RPS3 -> NFKB

## Steps
1) NleH1 (nleH) inhibits RPS3.
2) RPS3 activates NFKB (NFKB1+RELA).

## Perturbants
- K16042 (NleH1)  nleH; non-LEE-encoded effector NleH

## Genes
- RPS3; ribosomal protein S3 (GeneID 6188)
- NFKB1; nuclear factor kappa B subunit 1 (GeneID 4790)
- RELA; RELA proto-oncogene, NF-kB subunit (GeneID 5970)

This network is Escherichia NleH1 to TNF-NFKB signaling pathway.
KEGG network element N00932, Homo sapiens
Type: Pathogen

## Network maps
- TNF signaling (nt06516)
- Pathogenic Escherichia coli (nt06180)

## Pathways
- Pathogenic Escherichia coli infection (hsa05130)

## Diseases
- Enterohemorrhagic Escherichia coli (EHEC) infection (H00277)
- Enteropathogenic Escherichia coli (EPEC) infection (H00278)

## References
- Gao X et al. Bacterial effector binding to ribosomal protein s3 subverts NF-kappaB function. PLoS Pathog 5:e1000708 (2009) PMID:20041225
